Curated chemical-gene interactions, Comparative Toxicogenomics Database
Organism: organism not stated

The compound results in increased activity of protein:
- TFEB (PMID 29383655)

Interactions in context:
- TREH protein results in increased degradation of the compound (PMID 30335591)

Effects on cell and tissue processes:
- [[the compound results in increased activity of TFEB protein] which results in increased autophagy] which results in decreased expression of TARDBP protein, in Cells, Cultured (PMID 29383655)

Compound: Trehalose (MeSH D014199)
